TFRC (transferrin receptor)
Homo sapiens, PhosphoSitePlus regulatory sites

Protein type: Cell surface; Membrane protein, integral; Receptor, misc.
UniProt: P02786

Modified sites with a known effect (1):
- Y20 phosphorylation: FGGEPLSyTRFSLAR | function: receptor internalization, induced | process: endocytosis, induced; carcinogenesis, induced; cell growth, induced; apoptosis, inhibited | PMID 21859709; 35338344
